Organism: Homo sapiens

Regulation collected from pathway and interaction resources:
E2F1 (Transcription factor E2F1) induces transcription of [this gene product] [TransmiR; PMID 20404092, 21454377]
CREB1 (Cyclic AMP-responsive element-binding protein 1) induces transcription of [this gene product] [TransmiR; PMID 26931521]
E2F3 (Transcription factor E2F3) induces transcription of [this gene product] [TransmiR; PMID 20404092]
REL (Proto-oncogene c-Rel) induces transcription of [this gene product] [TransmiR; PMID 26931521]
STAT5A (Signal transducer and activator of transcription 5A) represses transcription of [this gene product] [TransmiR; PMID 20008792]
TP53 (Cellular tumor antigen p53) induces transcription of [this gene product] [TransmiR; PMID 21205967]
ZEB1 (Zinc finger E-box-binding homeobox 1) represses transcription of [this gene product] [TransmiR; PMID 22908280]
ZEB2 (Zinc finger E-box-binding homeobox 2) represses transcription of [this gene product] [TransmiR; PMID 22908280]

Target: hsa-miR-15b
Identifier: MIMAT0000417